Downregulation of PPAR pathway and bile acid biosynthesis and secretion pathway
Transcriptomic analysis of mouse liver reveals a potential hepato-enteric pathogenic mechanism in acute Toxoplasma gondii infection. Jun-Jun He, et al. Parasit Vectors. 2016;9:427. PMC4973073, Fig. 4

Downregulation of PPAR pathway and bile acid biosynthesis and secretion pathway. a Downregulation of PPAR signaling pathway. b Downregulation of bile acid biosynthesis and secretion pathway. Solid arrows indicate direct effect and dotted arrows indicate indirect effect. Red and green colour for genes indicate increased and decreased expression, respectively. The pathways were modified from the PPAR signaling pathway, the primary bile acid biosynthesis pathway and the bile secretion pathway of KEGG database. Abbreviations: BA, bile acid; HDL, high density lipoprotein

Candidate Homo sapiens genes, from OCR of the figure and alias matching: FABP4, PPARA, PPARG, PPARD, CD36, CPT2, ACOX2, APOA2, ACSL5, ACSL1, EHHADH, APOC3, ACSL4, CYP27A1, PLTP, FADS2, CYP7A1, SCARB1, TM7SF2, ABCC3, SOAT1, EPHX1, AQP8, CYP46A1, CYP7B1, HSD3B7, ABCB11, SLC27A5
